Protein: Tjp1 (tight junction protein 1)
Species: Mus musculus
Database: PhosphoSitePlus regulatory sites
Protein type: Adaptor/scaffold; Motility/polarity/chemotaxis
UniProt: P39447

Modified sites with a known effect (3):
- S168 phosphorylation: ASRERSLsPRSDRRS | process: cytoskeletal reorganization | note: necessary for cytokinesis | PMID 23967087
- Y1164 phosphorylation: EEQPAPAyEVHNRYR | process: cell cycle regulation; cell motility, altered | PMID 18515860
- Y1177 phosphorylation: YRPEAQPySSTGPKS | process: cell cycle regulation; cell motility, altered | PMID 18515860
